1,3,6,8-Naphthalenetetrol (cpd02495) in ModelSEED biochemistry

formula C10H8O4, charge 0, mass 192.0; SMILES Oc1cc(O)c2c(O)cc(O)cc2c1; InChIKey BCMKHWMDTMUUSI-UHFFFAOYSA-N

Synonyms: 1,3,6,8-Tetrahydroxynaphthalene; 1,3,6,8-tetrahydroxynaphthalene; THN; naphthalene-1,3,6,8-tetrol

KEGG C04033; MetaCyc TETRAHYD-CPD; ChEBI 18365

Formed in:
- NADP + Scytalone => NADPH + H+ + 1,3,6,8-Naphthalenetetrol (rxn02079, EC 1.1.1.252)
- 5 H+ + 5 Malonyl-CoA => H2O + 5 CoA + 5 CO2 + 1,3,6,8-Naphthalenetetrol (rxn41997, EC 2.3.1.233)
- NADP + scytalone => NADPH + H+ + 1,3,6,8-Naphthalenetetrol (rxn49440)
Consumed in:
- H2O + 1,3,6,8-Naphthalenetetrol <=> 5 H+ + Flaviolin (rxn25941)
- 5 CoA + CO2 + 1,3,6,8-Naphthalenetetrol => 5 Malonyl-CoA (rxn25942)
- O2 + 1,3,6,8-Naphthalenetetrol => H2O + H+ + Flaviolin (rxn41887)